EC 3.2.1.198: alpha-mannan endo-1,2-alpha-mannanase

Class: Hydrolases (EC 3.-.-.-) > Glycosylases (EC 3.2.-.-) > Glycosidases, i.e. enzymes hydrolyzing O- and S-glycosyl compounds (EC 3.2.1.-)
Reaction catalysed:
- Hydrolysis of the terminal alpha-D-mannosyl-(1->3)-alpha-D-mannose disaccharide from alpha-D-mannosyl-(1->3)-alpha-D-mannosyl-(1->2)-alpha-D-mannosyl-(1->2)-alpha-D-mannosyl side chains in fungal cell wall alpha-mannans
Comments:
- The enzyme, characterized from the gut bacteria Bacteroides thetaiotaomicron and Bacteroides xylanisolvens, can also catalyze the reaction of EC 3.2.1.130.
